Organism: Staphylococcus aureus (strain MW2)

Member: D-alanine--D-alanyl carrier protein ligase, gene dltA (MW0814), UniProt P68878, EC 6.2.1.54
  holo-[D-alanyl-carrier protein] + D-alanine + ATP = D-alanyl-[D-alanyl-carrier protein] + AMP + diphosphate [RHEA:55132]
  Location: Cytoplasm
  Function: Catalyzes the first step in the D-alanylation of lipoteichoic acid (LTA), the activation of D-alanine and its transfer onto the D-alanyl carrier protein (Dcp) DltC. In an ATP-dependent two-step reaction, forms a high energy D-alanyl-AMP intermediate, followed by transfer of the D-alanyl residue as a thiol ester to the phosphopantheinyl prosthetic group of the Dcp. D-alanylation of LTA plays an important role in modulating the properties of the cell wall in Gram-positive bacteria, influencing the net charge of the cell wall.
  Evidence for the pathway: by sequence model
Member: D-alanyl carrier protein, gene dltC (MW0816), UniProt P0A020
  Location: Cytoplasm
  Function: Carrier protein involved in the D-alanylation of lipoteichoic acid (LTA). The loading of thioester-linked D-alanine onto DltC is catalyzed by D-alanine--D-alanyl carrier protein ligase DltA. The DltC-carried D-alanyl group is further transferred to cell membrane phosphatidylglycerol (PG) by forming an ester bond, probably catalyzed by DltD. D-alanylation of LTA plays an important role in modulating the properties of the cell wall in Gram-positive bacteria, influencing the net charge of the cell wall.
  Evidence for the pathway: by sequence model
Member: Proton-coupled antiporter flippase LtaA, gene ltaA (MW0897), UniProt Q8NXC4
  Location: Cell membrane; Multi-pass membrane protein
  Function: Proton-coupled antiporter flippase that catalyzes the translocation, from the inner to the outer leaflet of the cell membrane, of the lipid-linked disaccharide (anchor-LLD) that anchors lipoteichoic acids (LTA) to the cell membrane.
  Evidence for the pathway: by similarity
Member: Lipoteichoic acid synthase, gene ltaS (MW0681), UniProt Q7A1I3, EC 2.7.8.-
  Location: Cell membrane; Multi-pass membrane protein. [Processed glycerol phosphate lipoteichoic acid synthase]: Secreted
  Function: Catalyzes the polymerization of lipoteichoic acid (LTA) polyglycerol phosphate, a reaction that presumably uses phosphatidylglycerol (PG) as substrate. Is required for staphylococcal growth and cell division process (By similarity).

Pathway: lipoteichoic acid biosynthesis (cell wall biogenesis) in Staphylococcus aureus (strain MW2).
